Pathway: AMP biosynthesis via salvage pathway
Organism: Parvibaculum lavamentivorans (strain DS-1 / DSM 13023 / NCIMB 13966)

Class: Purine metabolism

Sub-pathway: AMP from ADP
Step 1 of 1: Adenylate kinase, gene adk (Plav_2757), UniProt A7HWT2, EC 2.7.4.3
  AMP + ATP = 2 ADP [RHEA:12973]
  Location: Cytoplasm
  Evidence for the pathway: by sequence model

Sub-pathway: AMP from adenine
Step 1 of 1: Adenine phosphoribosyltransferase, gene apt (Plav_2246), UniProt A7HVC7, EC 2.4.2.7
  AMP + diphosphate = 5-phospho-alpha-D-ribose 1-diphosphate + adenine [RHEA:16609]
  Location: Cytoplasm
  Function: Catalyzes a salvage reaction resulting in the formation of AMP, that is energically less costly than de novo synthesis.
  Evidence for the pathway: by sequence model
